(R)-Methyl-malonyl-CoA = Succinyl-CoA ( Propanoate metabolism )

Organism: Homo sapiens
Source: INOH (Pathway Commons 12) MI0030610

Steps:

Step 1: Isomerization
Equation: Succinyl-CoA <=> (R)-Methyl-malonyl-CoA
Compartment: cell
Catalysed by: MUT (MMUT)
Follows, from another pathway: (R)-Methyl-malonyl-CoA = (S)-Methyl-malonyl-CoA ( Propanoate metabolism )

Members (1): MMUT